1-16:0-2-18:3-phosphatidylinositol (cpd25172) in ModelSEED biochemistry

formula C43H76O13P, charge -1, mass 832.0; SMILES CC/C=C\C/C=C\C/C=C\CCCCCCCC(=O)O[C@H](COC(=O)CCCCCCCCCCCCCCC)COP(=O)([O-])O[C@@H]1[C@H](O)[C@H](O)[C@@H](O)[C@H](O)[C@H]1O; InChIKey UHAJRYVOXHROHT-ZGIJJHGGSA-M

Synonyms: 1-hexadecanoyl-2-(9Z,12Z,15Z-octadecatrienoyl)-sn-glycero-3-phospho-(1'-myo-inositol); 16:0-18:3-PI

MetaCyc CPD-8322

Formed in:
- H2O [inside] + ATP [inside] + 1-16:0-2-18:3-phosphatidylinositol [inside] => ADP [inside] + Phosphate [inside] + H+ [inside] + 1-16:0-2-18:3-phosphatidylinositol [outside] (rxn18259, EC 3.6.3.1)